MNXR155960: DM thyochol(c)

Reaction: taurohyocholate (MNXM1094293) [side 1] = taurohyocholate (MNXM1094293) [side 2]
Mass and charge balanced. Transport between compartments.

The same reaction in each source database:
- BiGG DM_thyochol_c (DM thyochol(c)): Taurohyocholic acid; N-(3alpha,6alpha,7alpha-Trihydroxy-5beta-cholan-24-oyl)taurine [model boundary] = Taurohyocholic acid; N-(3alpha,6alpha,7alpha-Trihydroxy-5beta-cholan-24-oyl)taurine [cytosol]
- BiGG EX_thyochol_e (EX thyochol(e)): Taurohyocholic acid; N-(3alpha,6alpha,7alpha-Trihydroxy-5beta-cholan-24-oyl)taurine [model boundary] = Taurohyocholic acid; N-(3alpha,6alpha,7alpha-Trihydroxy-5beta-cholan-24-oyl)taurine [extracellular]
